EC 2.7.1.137: phosphatidylinositol 3-kinase (BRENDA) (part 6 of 10)
Reaction: ATP + 1-phosphatidyl-1D-myo-inositol = ADP + 1-phosphatidyl-1D-myo-inositol 3-phosphate

Protein in Mus musculus: studied in [Aksoy 1999, Bartlett 1999, Berggren 1993, Cataldi 2000, Domin 1996, Karnitz 1994, Kerouz 1997, Khan 2001, Lu 1998, Mauvais-Jarvis 2002, Minshall 1996, Miyakawa 2001, Virbasius 1996, Wang 1998a, Wang 1998b, Yang 1996, El-Kholy 2003, Liu 2006, O'Connor 2007, Tang 2007, Furuya 2007, Kim 2008, Lee 2008a, Lee 2008b, Yu 2008]; studied in [Son 2009, Ayral-Kaloustian 2009, Pereira 2008, Zhou 2009, Wu 2010b]; Slc10a1 (O35940) [Chantry 1997]; lean and obese animals [Le Marchand-Brustel 1995]; Pik3ca (P42337) [Klippel 1994]; Pik3c2g (O70167) [Misawa 1998]; isozyme gamma [Pietrucha 2004]; isozyme PI 3-kinase gamma [Gray 2003]; Pik3r6 (Q3U6Q4) [Voigt 2006]; C57BL/6 mice [Ban 2008, Wu 2010a]; Pik3c3 (Q6PF93) [Inaguma 2016, Backer 2016]
Natural substrates and products in Mus musculus: enzyme might contribute to the antiproliferative activity of the antitumor ether lipid analogs [Berggren 1993]; PI-3-kinase might be involved in the induction of erythroid differentiation, possibly engaging a protein kinase C z as downstream effector [Cataldi 2000]; may play a role in phosphatidylinositol 3-kinase-mediated signaling in the immune system [Chantry 1997]; phosphatidylinositol 3-kinase-mediated signaling in the immune system [Chantry 1997]; differential regulation of insulin receptor substrate-1 and insulin receptor substrate-2 and phosphatidylinositol 3-kinase isoforms in liver and muscle of the obese diabetic mouse [Kerouz 1997]; insulin activates ATP-sensitive K+ channels in pancreatic B-cells through a phosphatidylinositol 3-kinase-dependent pathway [Khan 2001]; enzyme could be involved in stimulated glucose transport in muscle [Le Marchand-Brustel 1995]; reduced expression of the murine p85a subunit of phosphoinositide 3-kinase improves insulin signaling and ameliorates diabetes [Mauvais-Jarvis 2002]; the enzyme catalyzes the formation of 3'-phosphoinositides, which appear to promote cellular responses to growth factors and such membrane trafficking events as insulin-stimulated translocation of intracellular glucose transporters [Virbasius 1996]; insulin stimulation of fatty acid synthase promoter is mediated by the PI 3-kinase pathway [Wang 1998a]; phosphatidylinositol 3-kinase acts at an intracellular membrane site to enhance GLUT4 exocytosis in 3T3-L1 cells [Yang 1996]; ATP + phosphatidylinositol-4,5-bisphosphate -> ADP + phosphatidylinositol-3,4,5-trisphosphate [Pietrucha 2004]; ATP + phosphatidylinositol-4-phosphate -> ADP + phosphatidylinositol-3,4-bisphosphate [Pietrucha 2004]; the isozyme gamma stimulates the protein kinases Erk, JNK, and PKB and thus plays a role in cellular signaling, overview [Pietrucha 2004]; type 2 diabetes impairs insulin receptor substrate-2-mediated phosphatidylinositol 3-kinase activity in primary macrophages to induce a state of cytokine resistance to IL-4 in association with overexpression of suppressor of cytokine signaling-3 [O'Connor 2007]; leptin activates leptin receptor and results in the actvation of insulin receptor substrate-1, phosphatidylinositol 3-kinase, Akt, NF-kappaB, and p300, leading to up-regulation of IL-6 expression [Tang 2007]; lutein inhibits NF-kappaB-dependent gene expression through redox-based regulation of the phosphatidylinositol 3-kinase/PTEN/Akt and NF-kappaB-inducing kinase pathways [Kim 2008]
Natural substrates and products in Mus musculus: raloxifene exerts its anti-inflammatory action in LPS-stimulated macrophages by blocking the PI 3-kinase-Akt-NF-kappaB signaling cascade, and eventually reduces expression of pro-inflammatory genes such as the nitric oxide synthase gene [Lee 2008b]; ATP + 1-phosphatidyl-1D-myo-inositol -> ADP + 1-phosphatidyl-1D-myo-inositol 3-phosphate [Ban 2008, Backer 2016]; PI3K signaling, overview [Ban 2008]; activated PDGFRbeta interacts with PI3 kinase, which binds to the phosphorylated Tyr739 and Tyr750 residues, in the signaling cascade in vascular smooth muscle cells. disruption of PDGFRbeta-PI3K signaling in mice reduces atherosclerosis. PDGF-BB-induced chemotaxis is inhibited by blocking PI3K activation through PDGFRbeta [Zhou 2009]
Substrates and products in Mus musculus: ATP + 1-phosphatidylinositol -> ADP + phosphatidylinositol 3-phosphate [Aksoy 1999, Bartlett 1999, Berggren 1993, Cataldi 2000, Chantry 1997, Domin 1996, Karnitz 1994, Kerouz 1997, Khan 2001, Le Marchand-Brustel 1995, Lu 1998, Mauvais-Jarvis 2002, Minshall 1996, Miyakawa 2001, Virbasius 1996, Wang 1998a, Wang 1998b, Yang 1996, Klippel 1994, Misawa 1998]; ATP + 1-O-octadecyl-2-O-methyl-rac-3-glycerophospho-myo-inositol -> ADP + ? [Berggren 1993]; the enzyme shows both lipid and protein kinase activity [Pietrucha 2004]; ATP + 1,2-dibutanoylphosphatidylinositol 4,5-diphosphate -> ADP + 1,2-dibutanoylphosphatidylinositol 3,4,5-trisphosphate [Gray 2003]; ATP + 1,2-dioctanoylphosphatidylinositol 4,5-diphosphate -> ADP + 1,2-dioctanoylphosphatidylinositol 3,4,5-trisphosphate [Gray 2003]; phosphoinositide quantification via labeled and/or tagged ligands binding to the pleckstrin homology PH domain of the enzyme in competition with phosphoinositides, overview [Gray 2003]
Cofactors in Mus musculus: ATP [Pietrucha 2004, Gray 2003, Ban 2008, Son 2009, Ayral-Kaloustian 2009, Backer 2016]
Metals and ions in Mus musculus: Mg2+ [Pietrucha 2004]; Mg2+ (dependent on, optimal at 5 mM) [Gray 2003]; Mg2+ (required) [Backer 2016]
Activators (+) in Mus musculus: binding to the platelet-derived growth factor receptor transiently activates the p85a-p110a phosphoinositide 3-kinase complex in vivo [Domin 1996]; Fyn may be directly involved in the activation of the downstream signaling enzyme, PI3-kinase, in IL-2-stimulated T cells [Karnitz 1994]; PI3-kinase is activated by insulin and IGF-I in a rapid and transient manner in incubated soleus muscles [Le Marchand-Brustel 1995]; IL-3 and IGF-I stimulate PI 3-kinase activity [Minshall 1996]; thrombopoietin induces phosphoinositol 3-kinase activation through SHP2, Gab, and insulin receptor substrate proteins in BAF3 cells and primary murine megakaryocytes [Miyakawa 2001]; G-protein betagamma subunits (betagamma subunits of heterotrimeric G-protein) [Pietrucha 2004]; enzyme induction in cell culture by platelet-derived growth factor PGDF and starvation via the G-protein-coupled fMLP receptor [Gray 2003]; pioglitazone (a thiazolidinedione, activates PI3K 2-2.5fold at 0.002-0.010 mM, activates adiponectin secretion from adipocytes in vivo) [Pereira 2008]; activated PDGFRbeta (PI3K binding to the cytoplasmic domain of activated PDGFRbeta receptors requires phosphorylation at residues 739 and 750 and this interaction in turn activates the kinase) [Zhou 2009]; low density lipoprotein receptor-related protein 1 (LRP1, positively regulates PI3K activation. LRP1-deficient smooth muscle cells show disorganized actin in the form of membrane ruffling and enhanced cell migration, and show abnormal activation of TGFbeta signaling) [Zhou 2009]
Inhibitors (-) in Mus musculus: (+/-)-2-[hydroxy[tetrahydro-2-(octadecyloxy)methylfuran-2-yl]methoxyl]phosphinyloxy-N,N,N-trimethylethaniminium hydroxide [Berggren 1993]; 1-O-octadecyl-2-O-methyl-rac-3-glycerophospho-myo-inositol [Berggren 1993]; 1-O-octadecyl-2-O-methyl-rac-glycero-3-phosphocholine (noncompetitive with ATP) [Berggren 1993]; hexadecylphosphocholine [Berggren 1993]; LY294002 [Cataldi 2000, Wang 1998a, Lee 2008b, Ban 2008, Son 2009]; Wortmannin [Cataldi 2000, Le Marchand-Brustel 1995, Wang 1998a, Ban 2008, Pereira 2008]; EDTA [Gray 2003]; LY294002 (specific inhibition) [Gray 2003]; staurosporine [Gray 2003]; Wortmannin (specific irreversible inhibition, binds covalently to the active site, mixed type inhibition, IC50 is 12 nM) [Gray 2003]; LY294002 (preclinical evidence for the in vivo efficacy for LY294002 in the treatment of follicular thyroid cancer) [Furuya 2007]; LY294002 significantly inhibits retinal neovascularization in a mouse model of retinal neovascularization [Yu 2008]; LY294002 (a PI3K antagonist) [Wu 2010a]; PI3Kalpha inhibitor IV [Wu 2010a]; PI3Kbeta inhibitor VI (i.e. TGX-221) [Wu 2010a]; PI3Kgamma inhibitor [Wu 2010a]; Wortmannin (a PI3K antagonist) [Wu 2010a]; (1E,4S,4aR,5R,6aS,7S)-5-(acetyloxy)-1-{[[3-(dimethylamino)propyl](methyl)amino]methylene}-11-hydroxy-4-(methoxymethyl)-4a,6a-dimethyl-2,10-dioxo-1,2,4,4a,5,6,6a,7,8,9,9a,10-dodecahydroindeno[4,5-h]isochromen-7-yl-(1R,2R,4S)-4-{(2R)-2-[(3S,6R,7E,9R,10R,12R,14S,15E,17E,19E,21S,23S,26R,27R,34aS)-9,27-dihydroxy-10,21-dimethoxy-6,8,12,14,20,26-hexamethyl-1,5,11,28,29-pentaoxo-1,4,5,6,9,10,11,12,13,14,21,22,23,24,25,26,27,28,29,31,32,33,34,34a-tetracosahydro-3H-23,27-epoxypyrido[2,1-c][1,4]oxazacyclohentriacontin-3-yl]propyl}-2-methoxycyclohexyl octanedioate [Ayral-Kaloustian 2009]; (1E,4S,4aR,5R,6aS,7S,9aR)-1-({[3-(dimethylamino)propyl](methyl)amino}methylidene)-7,11-dihydroxy-4-(methoxymethyl)-4a,6a,9a-trimethyl-2,10-dioxo-1,2,4,4a,5,6,6a,7,8,9,9a,10-dodecahydroindeno[4,5-h]isochromen-5-yl acetate [Ayral-Kaloustian 2009]; (3S,6R,7E,9R,10R,12R,14S,15E,17E,19E,21S,23S,26R,27R,34aS)-9,27-dihydroxy-3-{(2R)-1-[(1S,3R)-3-hydroxycyclohexyl]propan-2-yl}-10,21-dimethoxy-6,8,12,14,20,26-hexamethyl-9,10,12,13,14,21,22,23,24,25,26,27,32,33,34,34a-hexadecahydro-3H-23,27-epoxypyrido[2,1-c][1,4]oxazacyclohentriacontine-1,5,11,28,29(4H,6H,31H)-pentone [Ayral-Kaloustian 2009]; 17-hydroxywortmannin [Ayral-Kaloustian 2009]; 2-(4-morpholinyl)-8-phenyl-4H-1-benzopyran-4-one (i.e. LY294002) [Ayral-Kaloustian 2009]
Inhibitors (-) in Mus musculus: PWT-458 (i.e. poly(oxy-1,2-ethanediyl)-, R-[2-[[2-[[(1S,6bR,9S,9aS,11R,11bR)-11-(acetyloxy)-1,6,6b,7,8,9,9a,10,11,11b-decahydro-1-(methoxymethyl)-9a,11b-dimethyl-3,6-dioxo-3Hfuro[4,3,2-de]indeno[4,5-h]-2-benzopyran-9-yl]oxy]-2-oxoethyl]thio]ethyl]-omega-methoxy) [Ayral-Kaloustian 2009]; PX-866 (i.e. acetic acid 4-diallylaminomethylene-6-hydroxy-1-alpha-methoxymethyl-10beta,13beta-dimethyl-3,7,17-trioxo-1,3,4,7,10,11beta,12,13,14alpha,15,16,17-dodecahydro-2-oxacyclopenta[a]phenanthren-11-yl ester) [Ayral-Kaloustian 2009]; Wortmannin (an irreversible inhibitor with pan-PI3K activity) [Ayral-Kaloustian 2009]; 3-Methyladenine treatment in full medium for a prolonged period of time leads to marked increases of the autophagic markers in cells. The increase of autophagic markers is the result of enhanced autophagic flux. The autophagy promotion activity is due to its differential temporal effects on class I and class III PI3K enzymes. 3-Methyladenine blocks class I PI3K persistently, whereas its suppressive effect on class III PI3K is transient. Treatment with 3-methyladenine in full medium significantly reduces the level of phosphatidylinositol 3-phosphate, the product of class III PI3K, at early time points, but almost completely blocks the product of phosphatidylinositol 3,4,5-trisphosphate up to 9 h [Wu 2010b]; Wortmannin treatment with wortmannin results in sustained reduction of phosphatidylinositol 3-phosphate and a transient effect on production of phosphatidylinositol 3,4,5-trisphosphate with recovery after 9 h [Wu 2010b]
Ki in Mus musculus: 0.0038 mM for staurosporine (pH 7.4, recombinant enzyme) [Gray 2003]; 0.0056 mM for LY294002 (pH 7.4, recombinant enzyme) [Gray 2003]
IC50 in Mus musculus: 0.000012 mM for Wortmannin (specific irreversible inhibition, binds covalently to the active site, mixed type inhibition, IC50 is 12 nM) [Gray 2003]
KM in Mus musculus: 0.035 mM for ATP (pH 7.4, recombinant enzyme) [Gray 2003]; 0.05 mM for 1,2-dioctanoylphosphatidylinositol 4,5-diphosphate (pH 7.4, recombinant enzyme) [Gray 2003]
Specific activity in Mus musculus: assay method development and optimization, phosphoinositide quantification via labeled and/or tagged ligands binding to the pleckstrin homology PH domain of the recombinant enzyme in competition with phosphoinositides, overview [Gray 2003]
Function in Mus musculus: physiological function (PI3K isozymes play selective roles in ischemic preconditioning, a potent cellular protective mechanism whereby brief periods of sublethal ischemia protect the myocardium from prolonged ischemia-induced injury, overview) [Ban 2008]; malfunction (upregulation of expression of the close homologue of adhesion molecule L1, CHL1, by reactive astrocytes in the glial scar requires the activation of PI3K/PKCdelta-dependent pathways reduces axonal regeneration and inhibits functional recovery after spinal cord injury, overview) [Wu 2010a]; physiological function (PI3K is involved in LPS-induced signaling in glial cells inducing the lipopolysaccharide-stimulated expression of adhesion molecule L1, CHL1. PI3K/PKCdelta-mediated nuclear translocation of NF-kappaB) [Wu 2010a]; malfunction (phosphatidylinositol 3-kinase signaling is involved in progression of hepatic fibrosis in hepatic stellate cells. Inhibition of phosphatidylinositol 3-kinase signaling in hepatic stellate cells, by either a pharmacological or by a genetic approach, blocks the progression of hepatic fibrosis inhibiting extracellular matrix deposition, including synthesis of type I collagen, and reducing expression of profibrogenic factors, mechanism, overview. Inhibition of PI3K signaling is also associated with reduced activation of Akt, p70 S6 kinase, and extracellular regulated kinase signaling as well as reduced cyclin D1 expression) [Son 2009]; physiological function (the PI3K signaling pathway regulates several aspects of hepatic stellate cell activation in vitro, including collagen synthesis and cell proliferation, overview. Inhibition of PI3K decreases expression of alpha1(I)collagen in hepatic stellate cells mediated in part by inhibiting gene transcription, mechanism, overview) [Son 2009]; physiological function (the thiazolidinedione pioglitazone acutely stimulates adiponectin secretion from mouse and human adipocytes via activation of the phosphatidylinositol 3-kinase) [Pereira 2008]; malfunction (disruption of PDGFRbeta-PI3K signaling in mice reduces atherosclerosis. Disorganization of the actin cytoskeleton in LRP1-deficient smooth muscle cells is prevented by blocking PI3K activation by PDGFRbeta) [Zhou 2009]; physiological function (PI3K is involved in regulation of actin polymerization and cell movement) [Zhou 2009]; physiological function (enzyme PIK3C3 plays a role, such as endocytic trafficking, in synapses) [Inaguma 2016]; evolution (vacuolar protein sorting 34 (Vps34) is a member of the phosphoinositide 3-kinase (PI3K) family of lipid kinases. Vps34 and its functions are highly conserved from yeast to mammals) [Backer 2016]
Function in Mus musculus: malfunction (PARQ3 knockdown in cells or knockout in mice leads to reductions in Atg14-associated Beclin-1, Vps34 and Vps15) [Backer 2016]; metabolism (regulation of Vps34 complexes by phosphorylation during starvation, overview) [Backer 2016]
Localisation in Mus musculus: perinuclear space (p110a is localized predominantly at the plasma membrane, while p110b and g is localized in the perinuclear region of the cells) [Bartlett 1999]; plasma membrane (p110a is localized predominantly at the plasma membrane, while p110b and g is localized in the perinuclear region of the cells) [Bartlett 1999]; actin filaments facilitate the insulin-mediated association of the p85-p110 PI 3-kinase with glucose-transporter-containing compartments [Wang 1998b]; plasma membrane (the enzyme binds to the plasma membrane to get access to its lipid substrate phosphatidylinositol-4,5-bisphosphate, membrane binding via the C-terminal CAAX domain) [Pietrucha 2004]; microsome [Ayral-Kaloustian 2009]; membrane [Zhou 2009]; synapse (colocalization with synaptic marker, synaptophysin at day 21 in vitro) [Inaguma 2016]; endoplasmic reticulum [Backer 2016]; endosome [Backer 2016]; phagosome [Backer 2016]
Source tissue in Mus musculus: ganglion (sympathetic superior cervical ganglia and sensory trigeminal ganglia. In cultured sympathetic superior cervical ganglia and dorsal root ganglia neurons, p110a, b, and g immunoreactivity is in the sympathetic superior cervical ganglia and DRG growth cones, and predominantly in puncta throughout the growth cone varicosity) [Bartlett 1999]; neuron (cultured sympathetic superior cervical ganglia and dorsal root ganglion neurons) [Bartlett 1999]; cell culture (Swiss 3T3 fibroblast) [Berggren 1993]; fibroblast (Swiss 3T3 fibroblast) [Berggren 1993]; cell culture (Friend erythroleukemia cells) [Cataldi 2000]; Friend erythroleukemia cell line [Cataldi 2000]; embryo (isoform P110d) [Chantry 1997]; lymphocyte [Chantry 1997]; lymphoid tissue [Chantry 1997]; fibroblast [Domin 1996, Pereira 2008]; cell culture (T cell line CTLL-2) [Karnitz 1994]; T-lymphocyte (T cell line CTLL-2) [Karnitz 1994]; liver (of obese diabetic mouse) [Kerouz 1997]; muscle (of obese diabetic mouse) [Kerouz 1997]; B-lymphocyte [Khan 2001]; liver [Lu 1998, Misawa 1998, Son 2009, Ayral-Kaloustian 2009]; hematopoietic cell (IL-3-dependent FDCP-1/Mac-1 murine hemopoietic progenitors) [Minshall 1996]; cell culture (BAF3 cells and primary murine megakaryocyte) [Miyakawa 2001]; megakaryocyte (primary) [Miyakawa 2001]; adipocyte (insulin-sensitive mouse 3T3-L1 adipocytes) [Virbasius 1996]; adipocyte [Wang 1998b, Pereira 2008]; cell culture (3T3-L1 cells) [Yang 1996]; cell culture (a N-terminal truncated form is found a certain hematopoietic cell line) [Misawa 1998]; lung (a N-terminal truncated form is found in lung) [Misawa 1998]; brain [Gray 2003, Wu 2010a]; NIH-3T3 cell [Gray 2003]; MIN-6 cell (insulinoma cell) [El-Kholy 2003]; dendritic cell (the regulatory subunit p87PIKAP and the catalytic subunit p101 are both expressed) [Voigt 2006]; heart (p87PIKAP is a regulatory subunit of phosphoinositide 3-kinase gamma that is highly expressed in heart and interacts with phosphodiesterase 3B) [Voigt 2006]; macrophage (the regulatory subunit p87PIKAP and the catalytic subunit p101 are both expressed) [Voigt 2006]; neutrophil (the regulatory subunit p87PIKAP and the catalytic subunit p101 are both expressed) [Voigt 2006]; BV-2 cell (microglial cell) [Tang 2007]; microglia [Tang 2007]; osteoclast (the phosphatidylinositol 3-kinase-mediated production of interferon-beta is critical for the lipopolysaccharide inhibition of osteoclastogenesis) [Lee 2008a]; RAW-264.7 cell [Lee 2008b]
Source tissue in Mus musculus: heart [Ban 2008, Backer 2016]; the phosphatidylinositol 3-kinase, PI3K, family is a family of conserved lipid and protein kinases that are ubiquitously expressed in many cells, including the heart [Ban 2008]; myocardium (isozyme phosphatidylinositol 3-kinase gamma) [Ban 2008]; astrocyte [Wu 2010a]; cell culture (of astrocytes from cerebral cortices) [Wu 2010a]; hepatic stellate cell (a primary cell type in the liver responsible for excess collagen deposition during fibrosis) [Son 2009]; 3T3-L1 cell [Pereira 2008]; cell culture [Pereira 2008]; smooth muscle cell (vascular) [Zhou 2009]; fibroblast embryonic fibroblast cells [Wu 2010b]; L-929 cell [Wu 2010b]; brain (expression and morphological analyses of PIK3C3 during mouse brain development, overview) [Inaguma 2016]; hippocampus [Inaguma 2016, Backer 2016]; neuron (in immature hippocampal neurons, the enzyme is distributed in soma, Tau-1-positive axon, MAP2-positive dendrites, and nucleus. Moderate distribution of PIK3C3 at the perinuclear region) [Inaguma 2016]; kidney [Backer 2016]; neuron (pyramidal neurons, sensory neurons, and cortical neurons) [Backer 2016]; podocyte [Backer 2016]; skeletal muscle [Backer 2016]; T-lymphocyte [Backer 2016]
Post-translational modification in Mus musculus: phosphoprotein (IL-2 stimulation triggers tyrosine phosphorylation of the p85 subunit of PI3-kinase in murine T cell line CTLL-2) [Karnitz 1994]; phosphoprotein (the enzyme performs autophosphorylation at Ser1039 of the catalytic p110delta subunit) [Pietrucha 2004]
Variants in Mus musculus: no JNK stimulation in enzyme-deficient mutant cells or by enzyme p110delta mutants [Pietrucha 2004]; generation of PI3Kgamma knockout PI3K-/- mice displaying highly reduced activity, poorer functional recovery, and greater tissue injury following ischemic preconditioning compared to wild-type and PI3Kgamma-/+ mutant hearts. Mice expressing a cardiac-specific kinase-deleted PI3Kalpha are resistant to injury induced by 30 min of ischemia followed by 40 min of reperfusion, their to ischemia/reperfusion correlates with the persistent expression of p110gamma and is blocked by the PI3K inhibitor wortmannin, phosphorylation patterns in PI3K signaling in mutant mice, overview [Ban 2008]; expression of a dominant negative enzyme mutant under control of the smooth muscle alpha-actin promoter in murine hepatic stellate cells using transfection via an adenoviral vector, Ad-SMAdnPI3K, results in reduced HSC activation and decreased extracellular matrix deposition, including collagen expression. A reduction in profibrogenic mediators, including transforming growth factor beta, tissue inhibitor of metalloproteinase 1, and connective tissue growth factor also occurs, however, liver damage, assessed by alanine aminotransferase levels, is not reduced [Son 2009]; phenotypes in knockout Vps34 mice: cardiomegaly, decreased contractility of the heart, reduced progression to maladaptive cardiac hypertrophy, impaired myoblast differentiation, murine muscular dystrophy, proteinuria, glomerular scarring, loss of dendritic spines, neurodegeneration, vacuolization in large diameter sensory neurons, increased lysosomes in small diameter neurons, neurodegeneration, increased amyloidogenic processing of amyloid precursor protein (APP), reduced sorting of APP to MVBs, reduced T-cell number, increased cell death and reduced IL-7 receptor expression, reduced T-cell survival, increased mitochondrial mass and ROS, reduced natural killer (NK) cells, and inflammatory wasting syndrome with reduced CD4+ Foxp3+ regulatory T-cells (Tregs) [Backer 2016]
Subunits in Mus musculus: dimer (1 * 85000 + 1 * 110000) [Klippel 1994]; 85000 Da subunit, previously thought to have only a linking role in localizing the p110 catalytic subunit, is an important component of the catalytic complex [Klippel 1994]
Molecular weight in Mus musculus: 85000 Da (1 * 85000 + 1 * 110000) [Klippel 1994]; 85000 Da (85000 Da subunit, previously thought to have only a linking role in localizing the p110 catalytic subunit, is an important component of the catalytic complex) [Klippel 1994]; 110000 Da (1 * 85000 + 1 * 110000) [Klippel 1994]
pH optimum in Mus musculus: 7.5 (kinase assay at) [Pietrucha 2004]; 7.4 (assay at) [Gray 2003, Ayral-Kaloustian 2009]
Temperature optimum in Mus musculus: 30 °C (kinase assay at) [Pietrucha 2004]; 37 °C (assay at) [Ayral-Kaloustian 2009]
Crystal structure in Mus musculus: vapor diffusion hanging drop method. Crystal structure of the C2 domain [Liu 2006]
Cloning in Mus musculus: cloning, structural organization, and chromosomal localization of the mouse PI3-kinase p110a gene [Aksoy 1999]; PI 3-kinase p170 [Virbasius 1996]; PI3K-C2 gamma gene locus is mapped to the distal region of mouse chromosome 6 in a region of homology with human chromosome 12p [Misawa 1998]; expression of wild-type and mutant HA-tagged PI3K isozyme gamma and of subunit p110 in COS-7 cells, stimulation of the protein kinases Erk, JNK, and PKB [Pietrucha 2004]; expression of the GRP1 domain, comprising residues 263-380, in Escherichia coli [Gray 2003]
Purification in Mus musculus: recombinant GRP1 domain, comprising residues 263-380, from Escherichia coli by glutathione affinity chromatography [Gray 2003]
Application in Mus musculus: medicine (preclinical evidence for the in vivo efficacy for the phosphatidylinositol 3-kinase inhibitor LY294002 in the treatment of follicular thyroid cancer) [Furuya 2007]; drug development (reduction of PI3K/PKCdelta activity represents a therapeutic target to downregulate adhesion molecule L1, CHL1, expression and thus benefit axonal regeneration after spinal cord injury) [Wu 2010a]
Names used in Mus musculus: phosphoinositide 3-kinase gamma [Pietrucha 2004]; PI3K [Pietrucha 2004, Ban 2008, Wu 2010a, Son 2009, Ayral-Kaloustian 2009, Pereira 2008]; phosphoinositide 3-kinase [Gray 2003]; PI 3-kinase [Gray 2003, Lee 2008a, Lee 2008b]; phosphatidylinositide 3-kinase C2alpha [Liu 2006]; PtdIns 3-kinase [Liu 2006]; the phosphatidylinositol 3-kinase, PI3K, family is a family of conserved lipid and protein kinases that are ubiquitously expressed in many cells, including the heart [Ban 2008]; PI3Kalpha [Wu 2010a]; PI3Kbeta [Wu 2010a]; PI3Kgamma [Wu 2010a]; PI3 kinase [Zhou 2009]; class III phosphoinositide 3-kinase [Inaguma 2016, Backer 2016]; mammalian vacuolar protein sorting 34 homologue [Inaguma 2016]; PIK3C3 [Inaguma 2016]; VPS34 [Inaguma 2016, Backer 2016]; vacuolar protein sorting 34 [Backer 2016]

References:
[Aksoy 1999] Aksoy, I.A.; Ramsey, M.J.; Fruman, D.A.; Aksoy, S.; Cantley, L.C.; Tucker, J.D.; Roberts, T.M. Mouse Phosphoinositide 3-Kinase p110a Gene: Cloning, Structural Organization, and Localization to Chromosome 3 Band B (1999), Biochem. Biophys. Res. Commun., 262, 438-442.
[Bartlett 1999] Bartlett, S.E.; Reynolds, A.J.; Tan, T.; Heydon, K.; Hendry, I.A. Differential mRNA expression and subcellular locations of PI3-kinase isoforms in sympathetic and sensory neurons (1999), J. Neurosci. Res., 56, 44-53.
[Berggren 1993] Berggren, M.I.; Gallegos, A.; Dressler, L.A.; Modest, E.J.; Powis, G. Inhibition of the signalling enzyme phosphatidylinositol-3-kinase by antitumor ether lipid analogs (1993), Cancer Res., 53, 4297-4302.
[Cataldi 2000] Cataldi, A.; Di Pietro, R.; Centurione, L.; Grilli, A.; Cutroneo, G.; Miscia, S. Phosphatidylinositol-3-kinase activation and atypical protein kinase C z phosphorylation characterize the DMSO signaling in erythroleukemia cells (2000), Cell. Signal., 12, 667-672.
[Chantry 1997] Chantry, D.; Vojtek, A.; Kashishian, A.; Holtzman, D.A.; Wood, C.; Gray, P.W.; Cooper, J.A.; Hoekstra, M.F. p110delta, a novel phosphatidylinositol 3-kinase catalytic subunit that associates with p85 and is expressed predominantly in leukocytes (1997), J. Biol. Chem., 272, 19236-19241.
[Domin 1996] Domin, J.; Dhand, R.; Waterfield, M.D. Binding to the platelet-derived growth factor receptor transiently activates the p85a-p110a phosphoinositide 3-kinase complex in vivo (1996), J. Biol. Chem., 271, 21614-21621.
[Karnitz 1994] Karnitz, L.M.; Sutor, S.L.; Abraham, R.T. The Src-Family Kinase, Fyn, Regulates the Activation of Phosphatidylinositol 3-Kinase in an Interleukin 2-responsive T cell Line (1994), J. Exp. Med., 179, 1799-1808.
[Kerouz 1997] Kerouz, N.J.; Horsch, D.; Pons, S.; Kahn, C.R. Differential regulation of insulin receptor substrates-1 and -2 (IRS-1 and IRS-2) and phosphatidylinositol 3-kinase isoforms in liver and muscle of the obese diabetic (ob/ob) mouse (1997), J. Clin. Invest., 100, 3164-3172.
[Khan 2001] Khan, F.A.; Goforth, P.B.; Zhang, M.; Satin, L.S. Insulin activates ATP-sensitive K+ channels in pancreatic b-cells through a phosphatidylinositol 3-kinase-dependent pathway (2001), Diabetes, 50, 2192-2198.
[Le Marchand-Brustel 1995] Le Marchand-Brustel, Y.; Heydrick, S.J.; Jullien, D.; Gautier, N.; Van Obberghen, E. Effect of insulin and insulin-like growth factor-I on glucose transport and its transporters in soleus muscle of lean and obese mice (1995), Metab. Clin. Exp., 44, 18-23.
[Lu 1998] Lu, P.J.; Hsu, A.L.; Wang, D.S.; Yan, H.Y.; Yin, H.L.; Chen, C.S. Phosphoinositide 3-kinase in rat liver nuclei (1998), Biochemistry, 37, 5738-5745.
[Mauvais-Jarvis 2002] Mauvais-Jarvis, F.; Ueki, K.; Fruman, D.A.; Hirshman, M.F.; Sakamoto, K.; Goodyear, L.J.; Iannacone, M.; Accili, D.; Cantley, L.C.; Kahn, C.R. Reduced expression of the murine p85a subunit of phosphoinositide 3-kinase improves insulin signaling and ameliorates diabetes (2002), J. Clin. Invest., 109, 141-149.
[Minshall 1996] Minshall, C.; Arkins, S.; Freund, G.G.; Kelley, K.W. Requirement for phosphatidylinositol 3'-kinase to protect hemopoietic progenitors against apoptosis depends upon the extracellular survival factor (1996), J. Immunol., 156, 939-947.
[Miyakawa 2001] Miyakawa, Y.; Rojnuckarin, P.; Habib, T.; Kaushansky, K. Thrombopoietin induces phosphoinositol 3-kinase activation through SHP2, Gab, and insulin receptor substrate proteins in BAF3 cells and primary murine megakaryocytes (2001), J. Biol. Chem., 276, 2494-2502.
[Virbasius 1996] Virbasius, J.V.; Guilherme, A.; Czech, M.P. Mouse p170 is a novel phosphatidylinositol 3-kinase containing a C2 domain (1996), J. Biol. Chem., 271, 13304-13307.
[Wang 1998a] Wang, D.; Sul, H.S. Insulin stimulation of the fatty acid synthase promoter is mediated by the phosphatidylinositol 3-kinase pathway. Involvement of protein kinase B/Akt (1998), J. Biol. Chem., 273, 25420-25426.
[Wang 1998b] Wang, Q.; Bilan, P.J.; Tsakiridis, T.; Hinek, A.; Klip, A. Actin filaments participate in the relocalization of phosphatidylinositol 3-kinase to glucose transporter-containing compartments and in the stimulation of glucose uptake in 3T3-L1 adipocytes (1998), Biochem. J., 331, 917-928.
[Yang 1996] Yang, J.; Clarke, J.F.; Ester, C.J.; Young, P.W.; Kasuga, M.; Holman, G.D. Phosphatidylinositol 3-kinase acts at an intracellular membrane site to enhance GLUT4 exocytosis in 3T3-L1 cells (1996), Biochem. J., 313, 125-131.
[Klippel 1994] Klippel, A.; Escobedo, J.A.; Hirano, M.; Williams, L.T. The interaction of small domains between the subunits of phosphatidylinositol 3-kinase determines enzyme activity (1994), Mol. Cell. Biol., 14, 2675-2685.
[Misawa 1998] Misawa, H.; Ohtsubo, M.; Copeland, N.G.; Gilbert, D.J.; Jenkins, N.A.; Yoshimura, A. Cloning and characterization of a novel class II phosphoinositide 3-kinase containing C2 domain (1998), Biochem. Biophys. Res. Commun., 244, 531-539.
[Pietrucha 2004] Pietrucha, R.; Rubio, I.; Wymann, M.P.; Wetzker, R. Phosphoinositide 3-kinase gamma mediates Jun kinase activation via its lipid-kinase activity (2004), Adv. Enzyme Regul., 44, 299-308.
[Gray 2003] Gray, A.; Olsson, H.; Batty, I.H.; Priganica, L.; Peter Downes, C. Nonradioactive methods for the assay of phosphoinositide 3-kinases and phosphoinositide phosphatases and selective detection of signaling lipids in cell and tissue extracts (2003), Anal. Biochem., 313, 234-245.
[El-Kholy 2003] El-Kholy, W.; Macdonald, P.E.; Lin, J.H.; Wang, J.; Fox, J.M.; Light, P.E.; Wang, Q.; Tsushima, R.G.; Wheeler, M.B. The phosphatidylinositol 3-kinase inhibitor LY294002 potently blocks K(V) currents via a direct mechanism (2003), FASEB J., 17, 720-722.
[Liu 2006] Liu, L.; Song, X.; He, D.; Komma, C.; Kita, A.; Virbasius, J.V.; Huang, G.; Bellamy, H.D.; Miki, K.; Czech, M.P.; Zhou, G.W. Crystal structure of the C2 domain of class II phosphatidylinositide 3-kinase C2alpha (2006), J. Biol. Chem., 281, 4254-4260.
[Voigt 2006] Voigt, P.; Dorner, M.B.; Schaefer, M. Characterization of p87PIKAP, a novel regulatory subunit of phosphoinositide 3-kinase gamma that is highly expressed in heart and interacts with PDE3B (2006), J. Biol. Chem., 281, 9977-9986.
[O'Connor 2007] O'Connor, J.C.; Sherry, C.L.; Guest, C.B.; Freund, G.G. Type 2 diabetes impairs insulin receptor substrate-2-mediated phosphatidylinositol 3-kinase activity in primary macrophages to induce a state of cytokine resistance to IL-4 in association with overexpression of suppressor of cytokine signaling-3 (2007), J. Immunol., 178, 6886-6893.
[Tang 2007] Tang, C.H.; Lu, D.Y.; Yang, R.S.; Tsai, H.Y.; Kao, M.C.; Fu, W.M.; Chen, Y.F. Leptin-induced IL-6 production is mediated by leptin receptor, insulin receptor substrate-1, phosphatidylinositol 3-kinase, Akt, NF-kappaB, and p300 pathway in microglia (2007), J. Immunol., 179, 1292-1302.
[Furuya 2007] Furuya, F.; Lu, C.; Willingham, M.C.; Cheng, S.Y. Inhibition of phosphatidylinositol 3-kinase delays tumor progression and blocks metastatic spread in a mouse model of thyroid cancer (2007), Carcinogenesis, 28, 2451-2458.
[Kim 2008] Kim, J.H.; Na, H.J.; Kim, C.K.; Kim, J.Y.; Ha, K.S.; Lee, H.; Chung, H.T.; Kwon, H.J.; Kwon, Y.G.; Kim, Y.M. The non-provitamin A carotenoid, lutein, inhibits NF-kappaB-dependent gene expression through redox-based regulation of the phosphatidylinositol 3-kinase/PTEN/Akt and NF-kappaB-inducing kinase pathways: Role of H2O2 in NF-kappaB activation (2008), Free Radic. Biol. Med., 45, 885-896.
[Lee 2008a] Lee, Y.; Huang, H.; Kim, H.J.; Park, C.K.; Kim, H.H. The phosphatidylinositol 3-kinase-mediated production of interferon-beta is critical for the lipopolysaccharide inhibition of osteoclastogenesis (2008), Life Sci., 83, 369-376.
[Lee 2008b] Lee, S.A.; Park, S.H.; Kim, B.C. Raloxifene, a selective estrogen receptor modulator, inhibits lipopolysaccharide-induced nitric oxide production by inhibiting the phosphatidylinositol 3-kinase/Akt/nuclear factor-kappa B pathway in RAW264.7 macrophage cells (2008), Mol. Cells, 26, 48-52.
[Yu 2008] Yu, W.Z.; Zou, H.; Li, X.X.; Yan, Z.; Dong, J.Q. Effects of the phosphatidylinositol 3-kinase inhibitor in a mouse model of retinal neovascularization (2008), Ophthalmic Res., 40, 19-25.
[Ban 2008] Ban, K.; Cooper, A.J.; Samuel, S.; Bhatti, A.; Patel, M.; Izumo, S.; Penninger, J.M.; Backx, P.H.; Oudit, G.Y.; Tsushima, R.G. Phosphatidylinositol 3-kinase gamma is a critical mediator of myocardial ischemic and adenosine-mediated preconditioning (2008), Circ. Res., 103, 643-653.
[Wu 2010a] Wu, J.; Wrathall, J.R.; Schachner, M. Phosphatidylinositol 3-kinase/protein kinase Cdelta activation induces close homolog of adhesion molecule L1 (CHL1) expression in cultured astrocytes (2010), Glia, 58, 315-328.
[Son 2009] Son, G.; Hines, I.N.; Lindquist, J.; Schrum, L.W.; Rippe, R.A. Inhibition of phosphatidylinositol 3-kinase signaling in hepatic stellate cells blocks the progression of hepatic fibrosis (2009), Hepatology, 50, 1512-1523.
[Ayral-Kaloustian 2009] Ayral-Kaloustian, S.; Gu, J.; Lucas, J.; Cinque, M.; Gaydos, C.; Zask, A.; Chaudhary, I.; Wang, J.; Di, L.; Young, M.; Ruppen, M.; Mansour, T.S.; Gibbons, J.J.; Yu, K. Hybrid inhibitors of phosphatidylinositol 3-kinase (PI3K) and the mammalian target of rapamycin (mTOR): design, synthesis, and superior antitumor activity of novel wortmannin-rapamycin conjugates (2009), J. Med. Chem., 53, 452-459.
[Pereira 2008] Pereira, R.I.; Leitner, J.W.; Erickson, C.; Draznin, B. Pioglitazone acutely stimulates adiponectin secretion from mouse and human adipocytes via activation of the phosphatidylinositol 3-kinase (2008), Life Sci., 83, 638-643.
[Zhou 2009] Zhou, L.; Takayama, Y.; Boucher, P.; Tallquist, M.; Herz, J. LRP1 regulates architecture of the vascular wall by controlling PDGFRbeta-dependent phosphatidylinositol 3-kinase activation (2009), PLoS ONE, 4, e6922.
[Wu 2010b] Wu, Y.; Tan, H.; Shui, G.; Bauvy, C.; Huang, Q.; Wenk, M.; Ong, C.; Codogno, P.; Shen, H. Dual role of 3-methyladenine in modulation of autophagy via different temporal patterns of inhibition on class I and III phosphoinositide 3-kinase (2010), J. Biol. Chem., 285, 10850-10861.
[Inaguma 2016] Inaguma, Y.; Ito, H.; Iwamoto, I.; Matsumoto, A.; Yamagata, T.; Tabata, H.; Nagata, K. Morphological characterization of class III phosphoinositide 3-kinase during mouse brain development (2016), Med. Mol. Morphol., 49, 28-33.
[Backer 2016] Backer, J.M. The intricate regulation and complex functions of the Class III phosphoinositide 3-kinase Vps34 (2016), Biochem. J., 473, 2251-2271 .